An enzyme

## Reaction
* dihydrochelirubine + [reduced NADPH---hemoprotein reductase] + O2 = 12-hydroxydihydrochelirubine + [oxidized NADPH---hemoprotein reductase] + H2O

## Reactions in KEGG
* Dihydrochelirubine + [Reduced NADPH---hemoprotein reductase] + Oxygen <=> 12-Hydroxydihydrochelirubine + [Oxidized NADPH---hemoprotein reductase] + H2O (R04708)

## Substrates
* dihydrochelirubine; [reduced NADPH---hemoprotein reductase]; O2

## Products
* 12-hydroxydihydrochelirubine; [oxidized NADPH---hemoprotein reductase]; H2O

## Pathways
* Isoquinoline alkaloid biosynthesis (map00950)
* Metabolic pathways (map01100)
* Biosynthesis of secondary metabolites (map01110)

This enzyme is dihydrochelirubine 12-monooxygenase.
EC 1.14.14.101
Class: Oxidoreductases > Acting on paired donors, with incorporation or reduction of molecular oxygen > With reduced flavin or flavoprotein as one donor, and incorporation of one atom of oxygen into the other donor
Systematic name: dihydrochelirubine,[reduced NADPH---hemoprotein reductase]:oxygen oxidoreductase (12-hydroxylating)
Also called: dihydrochelirubine 12-hydroxylase

## Comment
* A cytochrome P-450 (heme-thiolate) protein from the plant Thalictrum bulgaricum.

## History
* EC 1.14.14.101 created 1999 as EC 1.14.13.57, transferred 2018 to EC 1.14.14.101

## References
* Kammerer L et al. Enzymic 12-hydroxylation and 12-O-methylation of dihydrochelirubine in dihydromacarpine formation by Thalictrum bulgaricum. Phytochemistry 36:1409-1416 (1994)
